MNXR103282: PSSA1 hs 18 0 18 2

Reaction: Pchol hs 18 0 18 2 + L-serine = Ps hs 18 0 18 2 + choline
Not balanced or not checked.

The same reaction in each source database:
- BiGG PSSA1_hs_18_0_18_2 (PSSA1 hs 18 0 18 2): L-Serine + Pchol hs 18 0 18 2[c] = Choline C5H14NO + Ps hs 18 0 18 2[c]
